Putative purine permease ygfU (ygfU, b2888, UniProt Q46821)

Organism: Escherichia coli K-12 MG1655
Location: Cell inner membrane; Multi-pass membrane protein
General function: Involved in transport
Specific function: Specific function unknown

Metabolites:
Purine

Gene Ontology:
Component: cell part; membrane
Function: transporter activity
Process: establishment of localization; transmembrane transport; transport

References:
PMID 9278503, PMID 15919996, PMID 16738553